Signaling by noradrenaline mediated by ADRA2A receptor via G-alpha-o (inhibitory) (Human)
Organism: Homo sapiens
Type: Gene Ontology causal activity model

Activities:
1. alpha2-adrenergic receptor activity, enabled by ADRA2A [mutant phenotype: PMID 27376152, PMID 35245122]
   input: GNAO1 [PMID 35245122]
   occurs in: plasma membrane [PMID 29069590]
   part of: adenylate cyclase-inhibiting adrenergic receptor signaling pathway (part of negative regulation of norepinephrine secretion) [PMID 35245122]
   small-molecule activator (+): (R)-noradrenaline(1+)
   directly positively regulates (+) step 2 (GNAO1 G protein activity) [direct assay: PMID 37963465]

2. G protein activity, enabled by GNAO1 [sequence similarity: GO_REF:0000024]
   occurs in: cytoplasmic side of plasma membrane [PMID 33408414]
   part of: adenylate cyclase-inhibiting G protein-coupled receptor signaling pathway [PMID 29925951]
   directly negatively regulates (-) step 3 (ADCY6 adenylate cyclase activity) [sequence similarity: GO_REF:0000024]

3. adenylate cyclase activity, enabled by ADCY6 [direct assay: PMID 17916776, PMID 23842570]
   output: 3',5'-cyclic AMP [PMID 17916776, PMID 23842570]
   part of: adenylate cyclase-inhibiting G protein-coupled receptor signaling pathway [GO_REF:0000024]

Gene products: ADCY6, ADRA2A, GNAO1